N-acetylneuraminate degradation in Bifidobacterium longum subsp. infantis (strain ATCC 15697 / DSM 20088 / JCM 1222 / NCTC 11817 / S12)

Class: Amino-sugar metabolism

Sub-pathway: D-fructose 6-phosphate from N-acetylneuraminate
Step 5 of 5: Glucosamine-6-phosphate deaminase, gene nagB (Blon_0881), UniProt B7GQA1, EC 3.5.99.6
  alpha-D-glucosamine 6-phosphate + H2O = beta-D-fructose 6-phosphate + NH4(+) [RHEA:12172]
  Function: Catalyzes the reversible isomerization-deamination of glucosamine 6-phosphate (GlcN6P) to form fructose 6-phosphate (Fru6P) and ammonium ion.
  Evidence for the pathway: by sequence model
